Left side:
- (3beta)-hydroxy-cholest-5-en-26-al [3β-hydroxycholest-5-en-26-al]: CHEBI:84145; formula C27H44O2, charge 0; SMILES CC(C=O)CCC[C@@H](C)[C@H]1CC[C@H]2[C@@H]3CC=C4C[C@@H](O)CC[C@]4(C)[C@H]3CC[C@]12C
- NADPH [NADPH(4−)]: CHEBI:57783; formula C21H26N7O17P3, charge -4; SMILES NC(=O)C1=CN([C@@H]2O[C@H](COP(=O)([O-])OP(=O)([O-])OC[C@H]3O[C@@H](n4cnc5c(N)ncnc54)[C@H](OP(=O)([O-])[O-])[C@@H]3O)[C@@H](O)[C@H]2O)C=CC1
- O2 [dioxygen]: CHEBI:15379; formula O2, charge 0; SMILES O=O
Right side:
- (3beta)-hydroxy-cholest-5-en-26-oate [3β-hydroxycholest-5-en-26-oate]: CHEBI:84146; formula C27H43O3, charge -1; SMILES CC(CCC[C@@H](C)[C@H]1CC[C@H]2[C@@H]3CC=C4C[C@@H](O)CC[C@]4(C)[C@H]3CC[C@]12C)C(=O)[O-]
- NADP(+) [NADP(3−)]: CHEBI:58349; formula C21H25N7O17P3, charge -3; SMILES NC(=O)c1ccc[n+]([C@@H]2O[C@H](COP(=O)([O-])OP(=O)([O-])OC[C@H]3O[C@@H](n4cnc5c(N)ncnc54)[C@H](OP(=O)([O-])[O-])[C@@H]3O)[C@@H](O)[C@H]2O)c1
- H2O [water]: CHEBI:15377; formula H2O, charge 0; SMILES O
Reaction SMILES (left to right): [H]C(=O)C(C)CCC[C@@H](C)[C@@]1([H])CC[C@@]2([H])[C@]3([H])C/C=C4/C[C@@H](O)CC[C@]4(C)[C@@]3([H])CC[C@@]21C.NC(=O)C1=CN([C@@H]2O[C@H](COP(=O)([O-])OP(=O)([O-])OC[C@H]3O[C@@H](N4C=NC5=C4N=CN=C5N)[C@H](OP(=O)([O-])[O-])[C@@H]3O)[C@@H](O)[C@H]2O)C=CC1.O=O>>[H][C@@]12C/C=C3/C[C@@H](O)CC[C@]3(C)[C@@]1([H])CC[C@@]1(C)[C@@]2([H])CC[C@]1([H])[C@H](C)CCCC(C)C(=O)[O-].NC(=O)C1=CC=C[N+]([C@@H]2O[C@H](COP(=O)([O-])OP(=O)([O-])OC[C@H]3O[C@@H](N4C=NC5=C4N=CN=C5N)[C@H](OP(=O)([O-])[O-])[C@@H]3O)[C@@H](O)[C@H]2O)=C1.[H]O[H]
Status: approved, chemically balanced.

Enzymes curated in Swiss-Prot (2 proteins, 1 organisms):
- Mycobacterium tuberculosis (strain ATCC 25618 / H37Rv): cyp142, Steroid C26-monooxygenase (P9WPL5; physiological direction left-to-right; experimental; PMID:20843794); cyp124, Methyl-branched lipid omega-hydroxylase (P9WPP3; physiological direction left-to-right; experimental; PMID:20843794)

Literature: PMID:20843794

These participants make up RHEA:43844: (3beta)-hydroxy-cholest-5-en-26-al + NADPH + O2 = (3beta)-hydroxy-cholest-5-en-26-oate + NADP(+) + H2O
